# Ear11
Organism: Mus musculus

Receptors in cell-cell communication lists:
1. Tlr2 (Toll-like receptor 2): listed by LIANA mouse consensus